Text mining of the figure suggests these Homo sapiens genes: STAT3, FOXO3, MGMT

Caption: The mechanistic scheme of lncRNA lnc-TALC in GBM. The mechanistic scheme of lncRNA lnc-TALC promoting MGMT expression via regulating the c-Met signaling pathway as a competitive RNA
Paper: Lnc-TALC promotes O6-methylguanine-DNA methyltransferase expression via regulating the c-Met pathway by competitively binding with miR-20b-3p. Pengfei Wu, et al. Nat Commun. 2019;10:2045. PMC6499807, F9
Pathway figure: Mechanistic scheme of lncRNA lnc-TALC in GBM
